Vps13a, Lyn mouse PMID:33941276
Organism: Mus musculus
Type: Gene Ontology causal activity model
Gene products: Lyn, Vps13a

Activities:
1. activity of Vps13a [mutant phenotype: PMID 33941276]
   occurs in: basal ganglia [PMID 33941276]
   is causally upstream of or within protein metabolic process [mutant phenotype: PMID 33941276]

2. activity of Vps13a [mutant phenotype: PMID 33941276]
   occurs in: erythrocyte [PMID 33941276]
   is causally upstream of or within cell morphogenesis [mutant phenotype: PMID 33941276]

3. activity of Lyn [genetic interaction: PMID 33941276]
   occurs in: basal ganglia [PMID 33941276]
   is causally upstream of or within autophagy [genetic interaction: PMID 33941276]

4. activity of Lyn [genetic interaction: PMID 33941276]
   occurs in: erythrocyte [PMID 33941276]
   is causally upstream of or within cell morphogenesis [genetic interaction: PMID 33941276]

5. activity of Vps13a [mutant phenotype: PMID 33941276]
   is causally upstream of or within autophagy [mutant phenotype: PMID 33941276]

6. activity of Vps13a [mutant phenotype: PMID 33941276]
   is causally upstream of or within neuroinflammatory response [mutant phenotype: PMID 33941276]

7. activity of Vps13a [mutant phenotype: PMID 33941276]
   is causally upstream of or within erythrocyte differentiation [mutant phenotype: PMID 33941276]

8. activity of Lyn [genetic interaction: PMID 33941276]
   is causally upstream of or within neuroinflammatory response [genetic interaction: PMID 33941276]
Other statements:
- Lyn
- Vps13a
- autophagy
- basal ganglia
- cell morphogenesis
- erythrocyte
- molecular_function
- neuroinflammatory response